A glycan

Properties
* Mass: 837.8
* Composition: (D/LHex-3-en-1,2,5,6-tetrol)1 (Gal)1 (GlcNAc)1 (LFuc)2

The glycan described above: (D/LHex-3-en-1,2,5,6-tetrol)1 (Gal)1 (GlcNAc)1 (LFuc)2
KEGG glycan G07454
